LILRB1: innate immunity interactions
Curated in InnateDB. Organism: Homo sapiens.

CSK physically interacts with LILRB1 (physical interaction). coimmunoprecipitation, T cell, T-lymphocyte cell line, PMID 15474475; affinity chromatography technology, T cell, T-lymphocyte cell line, PMID 15474475
LILRB1 interacts with HLA-A (physical association). pull down, kidney cell line, PMID 19124746
LILRB1 interacts with PTPN6 (physical association). two hybrid, PMID 12163025; affinity chromatography technology, PMID 9842885
PTPN6 physically interacts with LILRB1 (physical interaction). coimmunoprecipitation, T cell, T-lymphocyte cell line, PMID 15474475; affinity chromatography technology, T cell, T-lymphocyte cell line, PMID 15474475